Reaction: FMNH2 + (1R,4R)-bornane-2,5-dione + O2 = FMN + (1R,4R)-5-oxo-1,2-campholide + H(+) + H2O
Mass and charge balanced.
Compounds:
- FMNH2 (MNXM1107623; chebi:57618), C17H21N4O9P, charge -2, SMILES CC1=C(C)C=C2C(=C1)NC1=C(NC(=O)NC1=O)N2C[C@H](O)[C@H](O)[C@H](O)COP(=O)([O-])[O-]
- (1R,4R)-bornane-2,5-dione (MNXM1363755; chebi:15392), C10H14O2, charge 0, SMILES CC1(C)[C@H]2CC(=O)[C@]1(C)CC2=O
- O2 (MNXM735438; chebi:15379), O2, charge 0, SMILES O=O
- FMN (MNXM1364148; chebi:58210), C17H18N4O9P, charge -3, SMILES CC1=C(C)C=C2C(=C1)N=C1C(=O)[N-]C(=O)N=C1N2C[C@H](O)[C@H](O)[C@H](O)COP(=O)([O-])[O-]
- (1R,4R)-5-oxo-1,2-campholide (MNXM1371518; chebi:18130), C10H14O3, charge 0, SMILES CC1(C)[C@H]2CC(=O)O[C@]1(C)CC2=O
- H(+) (MNXM1; mnx:PROTON), H, charge 1, SMILES [H+]
- H2O (WATER; mnx:WATER), H2O, charge 0, SMILES [H]O[H]

The same reaction in each source database:
- MetaCyc: (1R,4R)-bornane-2,5-dione + FMNH2 + dioxygen => (1R,4R)-5-oxo-1,2-campholide + FMN + H2O + H+
- Rhea: (1R,4R)-bornane-2,5-dione + FMNH2 + O2 = (1R,4R)-5-oxo-1,2-campholide + FMN + H2O + H(+)

Names: 2,5-diketocamphane 1,2-monooxygenase
EC numbers: 1.14.14.108 (2,5-diketocamphane 1,2-monooxygenase)
Source identifiers: MetaCyc R543-RXN, Rhea 34415
MetaNetX MNXR197912
